Enzyme: Transferred to 2.5.1.50
EC 4.2.99.13
Class: Lyases > Carbon-oxygen lyases > Other carbon-oxygen lyases

[Comment]
- Transferred entry: beta-(9-cytokinin)-alanine synthase. Now EC 2.5.1.50, zeatin 9-aminocarboxyethyltransferase

[History]
- EC 4.2.99.13 created 1984, deleted 2002
